Schematic diagram showing the function of msn, NIK, and mig-15 (see text for details)
The Drosophila Ste20-related kinase misshapen is required for embryonic dorsal closure and acts through a JNK MAPK module on an evolutionarily conserved signaling pathway. Yi-Chi Su, et al. Genes Dev. 1998 Aug 1;12(15):2371-2380. PMC317054, Figure 7

Schematic diagram showing the function of msn, NIK, and mig-15 (see text for details). mig-15 has not yet been shown to activate C. elegans JNK (SAK1) or JNK kinase (SEK). In addition, neither SAK nor SEK have yet been shown to function upstream of Q-neuroblast migration or muscle arm targeting in C. elegans.

Automatic matches of the figure's words to Drosophila melanogaster gene names (unchecked): mam, msn, Ni-K, kk, Mekk1, hep, Mkk4, bsk, arm
